Organism: Pseudomonas aeruginosa PAO1
Source: PAMDB

Proteins:
probable NADH-ubiquinone/plastoquinone oxidoreductase (PA1883); NADH-quinone oxidoreductase subunit B (nuoB, PA2638); NADH-quinone oxidoreductase subunit C/D (nuoC, PA2639); NADH-quinone oxidoreductase subunit H (nuoH, PA2643); NADH-quinone oxidoreductase subunit I (nuoI, PA2644); NADH-quinone oxidoreductase subunit K (nuoK, PA2646); Periplasmic nitrate reductase (napA, PA1174)

Metabolites:
NADH; Carbon dioxide; Water; Dimethylsulfide; Hydrogen Ion; NAD; Formic acid

Pathway: dimethyl sulfoxide electron transfer